Organism: Homo sapiens

Ligands in cell-cell communication lists:
- NODAL (Nodal homolog): listed by OmniPath ligrecextra

Receptor: ACVR1B+ACVR2B+CRIPTO